Organism: Homo sapiens

Receptors in cell-cell communication lists:
PTPRC (Receptor-type tyrosine-protein phosphatase C): listed by Baccin 2019 (via LIANA), CellChatDB (via LIANA), ConnectomeDB2025, LIANA consensus, LRdb, NicheNet v2, OmniPath ligrecextra, connectomeDB2020; plasma membrane ligand; PMID 12115612, 7537381, 15240561, 10648410, 16408005
IGSF21 (Immunoglobulin superfamily member 21): listed by Cellinker (via LIANA), NicheNet v2

Ligand: CD22
Protein name: B-cell receptor CD22